Regulated entity: SOX3
Type: protein
Organism: Homo sapiens
Identifier: P41225
Protein name: Transcription factor SOX-3

Curated causal relations that act on it:
1. CHD8 (ATP-dependent chromatin remodeler CHD8) down-regulates the quantity of SOX3 by transcriptional regulation.
  Evidence (PMID 32839322; Mus musculus): Many of the most significantly up-regulated genes in Chd8+/− and Chd8−/− NPCs are involved in later stages of neuronal development, including Ascl1 [a central driver of neural reprogramming (29)], Dcx, Map2, Nefm, Neurod4, and Neurog1 (Fig. 2 E and F). Additionally, we found that Sox3 is derepressed in both Chd8+/− and Chd8−/− NPCs, and several other Sox TF members (Sox2, Sox7, and Sox11) became derepressed in the Chd8−/− cells